MNXR100535: H7' transamidase, endoplasmic reticulum

Reaction: (phosphoethanolaminyl-dimannosyl),(phosphoethanolaminyl)-mannosyl-glucosaminyl-acylphosphatidylinositol (H7) (MNXM162878) + Glycophosphatidylinositol (GPI)-anchored protein precursor (MNXM7401) = (phosphoethanolaminyl-dimannosyl),(phosphoethanolaminyl)-mannosyl-glucosaminyl-acylphosphatidylinositol (MNXM163986) + Glycophosphatidylinositol (GPI) signal sequence (C-terminal peptide) (MNXM6283)
Not balanced or not checked.
Compounds:
- (phosphoethanolaminyl-dimannosyl),(phosphoethanolaminyl)-mannosyl-glucosaminyl-acylphosphatidylinositol (H7) (MNXM162878; biggM:em2emgacpail_cho)
- Glycophosphatidylinositol (GPI)-anchored protein precursor (MNXM7401; biggM:pre_prot)
- (phosphoethanolaminyl-dimannosyl),(phosphoethanolaminyl)-mannosyl-glucosaminyl-acylphosphatidylinositol (MNXM163986; biggM:em2emgacpail_prot_cho)
- Glycophosphatidylinositol (GPI) signal sequence (C-terminal peptide) (MNXM6283; biggM:gpi_sig)

The same reaction in each source database:
- BiGG H7_TAer_cho (H7' transamidase, endoplasmic reticulum): Glycophosphatidylinositol (GPI) signal sequence (C-terminal peptide) + (phosphoethanolaminyl-dimannosyl),(phosphoethanolaminyl)-mannosyl-glucosaminyl-acylphosphatidylinositol = Glycophosphatidylinositol (GPI)-anchored protein precursor + (phosphoethanolaminyl-dimannosyl),(phosphoethanolaminyl)-mannosyl-glucosaminyl-acylphosphatidylinositol (H7)
